Organism: Porphyromonas gingivalis (strain ATCC 33277 / DSM 20709 / CIP 103683 / JCM 12257 / NCTC 11834 / 2561)

Member: Fructose-1,6-bisphosphatase class 3, gene fbp (PGN_0816), UniProt B2RIZ0, EC 3.1.3.11
  beta-D-fructose 1,6-bisphosphate + H2O = beta-D-fructose 6-phosphate + phosphate [RHEA:11064]
  Cofactors: Mn(2+)
  Evidence for the pathway: by sequence model
Member: Phosphoenolpyruvate carboxykinase (ATP), gene pckA (PGN_0434), UniProt B2RHV8, EC 4.1.1.49
  oxaloacetate + ATP = phosphoenolpyruvate + ADP + CO2 [RHEA:18617]
  Cofactors: Mn(2+)
  Location: Cytoplasm
  Evidence for the pathway: by sequence model
Member: Triosephosphate isomerase, gene tpiA (PGN_0665), UniProt B2RII9, EC 5.3.1.1
  D-glyceraldehyde 3-phosphate = dihydroxyacetone phosphate [RHEA:18585]
  Location: Cytoplasm
  Function: Involved in the gluconeogenesis. Catalyzes stereospecifically the conversion of dihydroxyacetone phosphate (DHAP) to D-glyceraldehyde-3-phosphate (G3P).
  Evidence for the pathway: by sequence model

Pathway: gluconeogenesis (carbohydrate biosynthesis) in Porphyromonas gingivalis (strain ATCC 33277 / DSM 20709 / CIP 103683 / JCM 12257 / NCTC 11834 / 2561).
